methoxy-meroacyl-ACP-2 (cpd16965) in ModelSEED biochemistry

formula C70H135N2O9PRS, charge -1, mass 1211.0

Formed in:
- S-Adenosyl-L-methionine + cis-41-C58oyl-ACP <=> S-Adenosyl-homocysteine + H+ + methoxy-meroacyl-ACP-2 (rxn13480)
Consumed in:
- AMP + 2 H+ + methoxy-meroacyl-ACP-2 <=> ACP + methoxy-meroacyl-AMP-2 (rxn13471)